MNXR174826: ATP phosphohydrolase (disaccharide-importing)

Reaction: H(+) (MNXM1) [side 1] + ADP (MNXM40333) [side 1] + avilamycin A (MNXM736003) [side 1] + phosphate (MNXM9) [side 1] = ATP (MNXM3) [side 1] + avilamycin A (MNXM736003) [side 2] + H2O (WATER) [side 1]
Mass and charge balanced. Transport between compartments.
Compounds:
- H(+) (MNXM1; mnx:PROTON), H, charge 1, SMILES [H+]
- ADP (MNXM40333; chebi:456216), C10H12N5O10P2, charge -3, SMILES NC1=NC=NC2=C1N=CN2[C@@H]1O[C@H](COP(=O)([O-])OP(=O)([O-])[O-])[C@@H](O)[C@H]1O
- avilamycin A (MNXM736003; chebi:85646), C61H88Cl2O32, charge 0, SMILES COC[C@H]1O[C@@H](O[C@@H]2OC[C@@H]3O[C@]4(O[C@H]3[C@H]2OC(=O)C(C)C)O[C@H](C)[C@@](O)(C(C)=O)[C@@H]2OCO[C@H]24)[C@@H](OC)[C@@H](O)[C@@H]1O[C@@H]1O[C@H](C)[C@H](OC)[C@H](O[C@H]2C[C@@]3(C)OC4(C[C@@H](O)[C@H](O[C@H]5C[C@@H](O)[C@H](OC(=O)C6=C(OC)C(Cl)=C(O)C(Cl)=C6C)[C@@H](C)O5)[C@@H](C)O4)O[C@@H]3[C@@H](C)O2)[C@H]1O
- phosphate (MNXM9; chebi:43474), HO4P, charge -2, SMILES [H]OP(=O)([O-])[O-]
- ATP (MNXM3; chebi:30616), C10H12N5O13P3, charge -4, SMILES NC1=NC=NC2=C1N=CN2[C@@H]1O[C@H](COP(=O)([O-])OP(=O)([O-])OP(=O)([O-])[O-])[C@@H](O)[C@H]1O
- H2O (WATER; mnx:WATER), H2O, charge 0, SMILES [H]O[H]
EC numbers: 3.6.3.18 (Transferred entry: 7.5.2.2)

The same reaction in each source database:
- ModelSEED rxn18506 (ATP phosphohydrolase (disaccharide-importing); 3.6.3.18-RXN.ce.metaexp.CPD-13154_CPD-13154; oligosaccharide-transporting ATPase): H2O [inside] + ATP [inside] + avilamycin A [outside] = ADP [inside] + Phosphate [inside] + H+ [inside] + avilamycin A [inside]
